Menaquinone biosynthesis in Cupriavidus metallidurans (strain ATCC 43123 / DSM 2839 / NBRC 102507 / CH34) (Ralstonia metallidurans)

Class: Quinol/quinone metabolism

Sub-pathway: menaquinol from 1,4-dihydroxy-2-naphthoate
Step 2 of 2: Ubiquinone/menaquinone biosynthesis C-methyltransferase UbiE, gene ubiE (Rmet_0371), UniProt Q1LRG9, EC 2.1.1.163, 2.1.1.201
  a 2-demethylmenaquinol + S-adenosyl-L-methionine = a menaquinol + S-adenosyl-L-homocysteine + H(+) [RHEA:42640]
  a 2-methoxy-6-(all-trans-polyprenyl)benzene-1,4-diol + S-adenosyl-L-methionine = a 5-methoxy-2-methyl-3-(all-trans-polyprenyl)benzene-1,4-diol + S-adenosyl-L-homocysteine + H(+) [RHEA:28286]
  Function: Methyltransferase required for the conversion of demethylmenaquinol (DMKH2) to menaquinol (MKH2) and the conversion of 2-polyprenyl-6-methoxy-1,4-benzoquinol (DDMQH2) to 2-polyprenyl-3-methyl-6-methoxy-1,4-benzoquinol (DMQH2).
  Evidence for the pathway: by sequence model
